mastoparan
Mus musculus, Comparative Toxicogenomics Database, MeSH C037500

Interactions in context:
- mastoparan inhibits the reaction [Lipopolysaccharides results in increased expression of IL6 protein] (PMID 21255617)
